3'-methoxy-1,2-dehydropenicillide, pestalotiollide B, pestalotiollide C, 1,2-dehydropenicillide and 2 more biosynthetic gene cluster from Neopestalotiopsis clavispora (MIBiG BGC0002244)

Organism: Neopestalotiopsis clavispora (NCBI taxon 289240)
Biosynthetic class: PKS
Locus: JAANBA010000208.1, positions 1-45207. Evidence linking the locus to the compound: Knock-out studies
Annotation: completeness unknown, quality questionable.

Compounds
- 3'-methoxy-1,2-dehydropenicillide
- pestalotiollide B: SMILES CC1=CC(=C2C(=C1)COC(=O)C3=C(O2)C=CC(=C3OC)[C@@H]([C@H](C(=C)C)O)O)O; database ids npatlas:NPA010566
- pestalotiollide C: SMILES C=C(C)[C@@H](O)[C@@H](O)C1=C(OC)C2=C(C=C1)OC1=C(C=C(C)C=C1O)COC2=O; database ids npatlas:NPA032918
- 1,2-dehydropenicillide: SMILES Cc1cc(O)c(Oc2c(C(OC3)=O)c(OC)c(/C=C/C(C)(O)C)cc2)c3c1
- 3-methoxy-1,2-dehydropenicillide: SMILES Cc1cc(O)c(Oc2c(C(OC3)=O)c(OC)c(/C=C/C(C)(OC)C)cc2)c3c1
- 1,2-epoxy-3,4-didehydropenicillide: SMILES Cc1cc(O)c(Oc2c(C(OC3)=O)c(OC)c(C4C(O4)C(C)=C)cc2)c3c1

Genes, in cluster order
- G7054_g10714 (KAF7526542.1; 265 aa, - strand): hypothetical protein. predicted role: biosynthetic, additional; domain order PKS_KR
- G7054_g10715 (KAF7526523.1; 163 aa, + strand): hypothetical protein
- G7054_g10716 (KAF7526527.1; 546 aa, - strand): hypothetical protein. predicted role: transport
- G7054_g10717 (KAF7526541.1; 409 aa, - strand): hypothetical protein
- G7054_g10718 (KAF7526525.1; 468 aa, + strand): hypothetical protein. predicted role: biosynthetic, additional
- G7054_g10719 (KAF7526526.1; 392 aa, - strand): hypothetical protein. predicted role: biosynthetic, additional
- G7054_g10720 (KAF7526519.1; 262 aa, + strand): hypothetical protein
- G7054_g10721 (KAF7526518.1; 404 aa, - strand): hypothetical protein. predicted role: biosynthetic, additional
- G7054_g10722 (KAF7526517.1; 586 aa, + strand): hypothetical protein
- G7054_g10723 (KAF7526516.1; 120 aa, - strand): hypothetical protein
- G7054_g10724 (KAF7526515.1; 573 aa, + strand): hypothetical protein. predicted role: biosynthetic, additional; domains p450
- G7054_g10725 (KAF7526514.1; 572 aa, + strand): hypothetical protein
- G7054_g10726 (KAF7526513.1; 282 aa, - strand): hypothetical protein. predicted role: biosynthetic, additional
- G7054_g10727 (KAF7526512.1; 631 aa, + strand): hypothetical protein
- G7054_g10728 (KAF7526521.1; 300 aa, - strand): hypothetical protein. predicted role: biosynthetic, additional
- G7054_g10729 (KAF7526520.1; 449 aa, + strand): hypothetical protein
- G7054_g10730 (KAF7526530.1; 215 aa, - strand): hypothetical protein. predicted role: biosynthetic, additional
- G7054_g10731 (KAF7526531.1; 1819 aa, + strand): hypothetical protein. predicted role: biosynthetic; domain order SAT - PKS_KS(Iterative-KS) - PKS_AT - PT - PP-binding
- G7054_g10732 (KAF7526532.1; 268 aa, + strand): hypothetical protein

References: PMID 31474098, doi:10.4014/jmb.1905.05051